MNXR107239: (1R,2S)-1-hydroxybutane-1,2,4-tricarboxylate:NAD+ oxidoreductase (decarboxylating)

Reaction: NADH + CO2 + 2-oxoadipate = NAD(+) + (2R,3S)-homoisocitrate
Mass and charge balanced.
Compounds:
- NADH (MNXM10; chebi:57945), C21H27N7O14P2, charge -2, SMILES NC(=O)C1=CN([C@@H]2O[C@H](COP(=O)([O-])OP(=O)([O-])OC[C@H]3O[C@@H](N4C=NC5=C4N=CN=C5N)[C@H](O)[C@@H]3O)[C@@H](O)[C@H]2O)C=CC1
- CO2 (MNXM13; chebi:16526), CO2, charge 0, SMILES O=C=O
- 2-oxoadipate (MNXM263; chebi:57499), C6H6O5, charge -2, SMILES O=C([O-])CCCC(=O)C(=O)[O-]
- NAD(+) (MNXM8; chebi:57540), C21H26N7O14P2, charge -1, SMILES NC(=O)C1=CC=C[N+]([C@@H]2O[C@H](COP(=O)([O-])OP(=O)([O-])OC[C@H]3O[C@@H](N4C=NC5=C4N=CN=C5N)[C@H](O)[C@@H]3O)[C@@H](O)[C@H]2O)=C1
- (2R,3S)-homoisocitrate (MNXM984; chebi:15404), C7H7O7, charge -3, SMILES O=C([O-])CC[C@H](C(=O)[O-])[C@@H](O)C(=O)[O-]
EC numbers: 1.1.1.286 (isocitrate--homoisocitrate dehydrogenase); 1.1.1.42 (isocitrate dehydrogenase (NADP(+))); 1.1.1.87 (homoisocitrate dehydrogenase)

The same reaction in each source database:
- BiGG HICITD: CO2 CO2 + 3 H+ + Nicotinamide adenine dinucleotide - reduced + 2 Oxoadipate C6H6O5 = Nicotinamide adenine dinucleotide + Homoisocitrate C7H7O7
- KEGG R01934 ((1R,2S)-1-hydroxybutane-1,2,4-tricarboxylate:NAD+ oxidoreductase (decarboxylating); homoisocitrate:NAD+ oxidoreductase (decarboxylating)): Homoisocitrate + NAD+ <=> 2-Oxoadipate + CO2 + NADH + H+
- MetaCyc RXN-7970: (1R,2S)-homoisocitrate + NAD+ => 2-oxoadipate + CO2 + NADH
- Rhea 11900: (2R,3S)-homoisocitrate + NAD(+) = 2-oxoadipate + CO2 + NADH
- SABIO-RK 1988: NAD+ + Homoisocitrate = NADH + H+ + CO2 + 2-Oxoadipate
- ModelSEED rxn01419 ((1R,2S)-1-hydroxybutane-1,2,4-tricarboxylate:NAD+ oxidoreductase (decarboxylating); (-)-1-hydroxy-1,2,4-butanetricarboxylate:NAD+ oxidoreductase (decarboxylating); (1R,2S)-1-hydroxybutane-1,2,4-tricarboxylate:NAD+ oxidoreductase; 2-hydroxy-3-carboxyadipate dehydrogenase; 3-carboxy-2-hydroxyadipate dehydrogenase; 3-carboxy-2-hydroxyadipate:NAD+ oxidoreductase (decarboxylating); HICDH; Homoisocitrate dehydrogenase; R01934; homoisocitrate dehydrogenase; homoisocitrate:NAD+ oxidoreductase (decarboxylating); homoisocitric dehydrogenase): NAD + Homoisocitrate = NADH + CO2 + 2-Oxoadipate
- ModelSEED rxn30153 (Homoisocitrate dehydrogenase, mitochondrial; (-)-1-hydroxy-1,2,4-butanetricarboxylate:NAD+ oxidoreductase (decarboxylating); (1R,2S)-1-hydroxybutane-1,2,4-tricarboxylate:NAD+ oxidoreductase; (1R,2S)-1-hydroxybutane-1,2,4-tricarboxylate:NAD+ oxidoreductase (decarboxylating); 2-hydroxy-3-carboxyadipate dehydrogenase; 3-carboxy-2-hydroxyadipate dehydrogenase; 3-carboxy-2-hydroxyadipate:NAD+ oxidoreductase (decarboxylating); HICDH; Homoisocitrate dehydrogenase; LYS12; homoisocitrate dehydrogenase; homoisocitrate:NAD+ oxidoreductase (decarboxylating); homoisocitric dehydrogenase): NAD + Homoisocitrate = NADH + CO2 + 2-Oxoadipate
